# cacng
Organism: Homo sapiens
Source: Surfaceome, functional category of intercellular communication
Parent category: transporter

Members (10):
CACNG1, CACNG2, CACNG3, CACNG4, CACNG5, CACNG6, CACNG7, CACNG8, TMEM235, TMEM37